Ribosomal structure

Organism: Plasmodium falciparum 3D7
Source: Malaria Parasite Metabolic Pathways (MPMP)

Category: Genetic Information Processing > Translation

Proteins in the map:
- PF3D7_1447000
- PF3D7_1026800: 40S ribosomal protein S2
- PF3D7_1465900: 40S ribosomal protein S3
- PF3D7_0322900
- PF3D7_1105400: 40S ribosomal protein S4, putative
- PF3D7_0721600: 40S ribosomal protein S5, putative
- PF3D7_1342000: 40S ribosomal protein S6
- PF3D7_1302800: 40S ribosomal protein S7, putative
- PF3D7_1408600: 40S ribosomal protein S8e, putative
- PF3D7_1413400: 30S ribosomal protein S9, putative
- PF3D7_0520000
- PF3D7_0719700: 40S ribosomal protein S10, putative
- PF3D7_0317600: 40S ribosomal protein S11, putative
- PF3D7_0307100: 40S ribosomal protein S12, putative
- PF3D7_1358800: 40S ribosomal protein S15
- PF3D7_0516200
- PF3D7_1317800: 40S ribosomal protein S19
- PF3D7_0316800: 40S ribosomal protein S15A, putative
- PF3D7_0813900: 40S ribosomal protein S16, putative
- PF3D7_1242700
- PF3D7_1126200: 40S ribosomal protein S18, putative
- PF3D7_0422400: 40S ribosomal protein S19
- PF3D7_1003500: 40S ribosomal protein S20e, putative
- PF3D7_1144000: 40S ribosomal protein S21
- PF3D7_0306900: 40S ribosomal protein S23, putative
- PF3D7_0519400: 40S ribosomal protein S24
- PF3D7_0217800: 40S ribosomal protein S26
- PF3D7_1308300: 40S ribosomal protein S27
- PF3D7_1402500: ribosomal protein s27a, putative
- PF3D7_1461300: 40S ribosomal protein S28e, putative
- PF3D7_0705700: 40S ribosomal protein S29, putative
- PF3D7_0219200: 40S ribosomal protein S30
- PF3D7_1441200: 60S ribosomal protein L1, putative
- PF3D7_1027800: 60S ribosomal protein L3
- PF3D7_0507100: 60S ribosomal protein L4
- PF3D7_1424100: 60S ribosomal protein L5, putative
- PF3D7_1323100: 60S ribosomal protein L6, putative
- PF3D7_1338200: 60s ribosomal protein l6, putative
- PF3D7_0307200: 60S ribosomal protein L7, putative
- PF3D7_1424400: 60S ribosomal protein L7-3, putative
- PF3D7_1354600: 60S ribosomal protein L7-2, putative
- PF3D7_0309700: SECIS-binding protein 2, putative
- PF3D7_0419800: 60S ribosomal protein L7ae/L30e, putative
- PF3D7_0516900: 60S ribosomal protein L2
- PF3D7_1414300: 60S ribosomal protein L10, putative
- PF3D7_0719600
- PF3D7_0517000: 60S ribosomal protein L12, putative
- PF3D7_0814000: 60S ribosomal protein L13-2, putative
- PF3D7_1004000: 60S ribosomal protein L13, putative
- PF3D7_1431700: 60S ribosomal protein L14, putative
- PF3D7_0415900
- PF3D7_0614500: 60S ribosomal protein L19
- PF3D7_1351400: 60S ribosomal protein L17, putative
- PF3D7_1341300: 60S ribosomal protein L18-2, putative
- PF3D7_1341200: 60S ribosomal protein L18, putative
- PF3D7_1426000: 60S ribosomal protein L21
- PF3D7_0821700: 60S ribosomal protein L22, putative
- PF3D7_1331800: 60S ribosomal protein L23, putative
- PF3D7_1323400: 60S ribosomal protein L23
- PF3D7_0506100: 60s ribosomal subunit protein L24, putative
- PF3D7_1309100: 60S ribosomal protein L24, putative
- PF3D7_0406800
- PF3D7_0312800: 60S ribosomal protein L26, putative
- PF3D7_1460700: 60S ribosomal protein L27
- PF3D7_0618300
- PF3D7_1142500: 60S ribosomal protein L28
- PF3D7_1460300: 60S ribosomal protein L29, putative
- PF3D7_1019400
- PF3D7_0503800: 60S ribosomal protein L31
- PF3D7_0903900: 60S ribosomal protein L32
- PF3D7_0710600: 60S ribosomal protein L34
- PF3D7_1124900: 60S ribosomal protein L35, putative
- PF3D7_1142600: 60S ribosomal protein L35ae, putative
- PF3D7_1109900: 60S ribosomal protein L36
- PF3D7_0210100: 60S ribosomal protein L37ae, putative
- PF3D7_0706400: 60S ribosomal protein L37
- PF3D7_1130100: 60S ribosomal protein L38
- PF3D7_0611700: 60S ribosomal protein L39
- PF3D7_1365900: ubiquitin-60S ribosomal protein L40
- PF3D7_1144200: conserved Plasmodium protein, unknown function
- PF3D7_0304400
- PF3D7_1357600: ribosomal protein l44, putative
- PF3D7_1130200: 60S ribosomal protein P0
- PF3D7_1103100: 60S acidic ribosomal protein P1, putative
- PF3D7_0309600: 60S acidic ribosomal protein P2
